Vasoactive
Organism: Homo sapiens
Source: UniProt keyword, keyword

Members (12):
AGT, AVP, EDN1, EDN2, EDN3, HBB, KNG1, NPPA, NPPB, NPPC, NPR1, NTS